Curated chemical-gene interactions, Comparative Toxicogenomics Database
Organism: Cricetulus griseus

Interactions in context:
- the compound inhibits the reaction [farnesyl pyrophosphate results in increased degradation of HMGCR protein] (PMID 8021239)

Compound: Sodium Fluoride (MeSH D012969)
